RHEA:65736: alkyl sulfatase

Enzyme classification: EC 1.14.11.77, alkyl sulfatase
Equation: octyl sulfate + 2-oxoglutarate + O2 = octanal + sulfate + succinate + CO2 + H(+)
Left side:
- octyl sulfate [n-octyl sulfate]: CHEBI:83021; formula C8H17O4S, charge -1; SMILES CCCCCCCCOS(=O)(=O)[O-]
- 2-oxoglutarate [2-oxoglutarate(2−)]: CHEBI:16810; formula C5H4O5, charge -2; SMILES O=C([O-])CCC(=O)C(=O)[O-]
- O2 [dioxygen]: CHEBI:15379; formula O2, charge 0; SMILES O=O
Right side:
- octanal: CHEBI:17935; formula C8H16O, charge 0; SMILES CCCCCCCC=O
- sulfate: CHEBI:16189; formula O4S, charge -2; SMILES O=S(=O)([O-])[O-]
- succinate [succinate(2−)]: CHEBI:30031; formula C4H4O4, charge -2; SMILES O=C([O-])CCC(=O)[O-]
- CO2 [carbon dioxide]: CHEBI:16526; formula CO2, charge 0; SMILES O=C=O
- H(+) [hydron]: CHEBI:15378; formula H, charge 1; SMILES [H+]
Reaction SMILES (left to right): CCCCCCCCOS(=O)(=O)[O-].O=C([O-])CCC(=O)C(=O)[O-].O=O>>[H]C(=O)CCCCCCC.O=S(=O)([O-])[O-].O=C([O-])CCC(=O)[O-].O=C=O.[H+]
Status: approved, chemically balanced.
Cross-references: MetaCyc RXN-20185
Specific form of: a primary linear alkyl sulfate ester + 2-oxoglutarate + O2 = an aldehyde + sulfate + succinate + CO2 + H(+) (RHEA:65716)

Literature: PMID:10913158, PMID:23762287
